Reaction: 2 NADH + hexadecanedioate + 3 H(+) = 16-hydroxyhexadecanoate + 2 NAD(+) + H2O
Mass and charge balanced.

The same reaction in each source database:
- BiGG: 2 H+ + 2 Nicotinamide adenine dinucleotide - reduced + Hexadecanediocacid = H2O H2O + 2 Nicotinamide adenine dinucleotide + Omega hydroxy hexadecanoate (n-C16:0)
- VMH: Water + 2 Nicotinamide adenine dinucleotide + 16-Hydroxy hexadecanoic acid => 2 h + 2 Nicotinamide adenine dinucleotide - reduced + hexadecanediocacid

Names: Fatty Acid Omega Oxidation (W-Ohc16->C16Dc)

Source identifiers: BiGG FAOXOHC16C16DCc, VMH FAOXOHC16C16DCc
MetaNetX MNXR157416
